AURKA (Homo sapiens): relations recorded in PhosphoSitePlus

AURKA changes the state of NFKBIA [PMID 7479976, 7739562, 7796813, 7878466, 8550590, 8649784 and 110 more]; PHLDA1 [PMID 11039908, 11369516, 12384558, 17024176, 18597688, 18641796 and 5 more].
AURKA controls phosphorylation of ALDH1A1 [PMID 20166139, 22617229, 23312004, 23911959, 24719451, 27251275 and 1 more]; AR [PMID 20713353]; ARHGEF2 [PMID 14970201, 15827085, 17488622, 18669648, 19351860, 19362540 and 26 more]; ARPC1B [PMID 14749719, 20603326, 26160174]; AURKAIP1 [PMID 17957726, 24719451]; BCL2L11 [PMID 19690332, 23186163, 23749302, 23912711]; BRCA1 [PMID 14990569, 26831064]; CDC25B [PMID 15128871, 16082213, 16861915, 21640712, 22424773, 22451695 and 8 more]; CENPA [PMID 11171370, 11756469, 14667408, 16916643, 17276342, 18243099 and 12 more]; CENPJ [PMID 21712546, 22617229, 23749302, 25159151, 26997271]; CETN2 [PMID 11279195, 21731694, 23844208, 31202846]; CRMP1 [PMID 19799413]; DCTN1 [PMID 23547029, 24719451]; DLGAP5 [PMID 15987997, 18220336, 18669648, 19276368, 19690332, 19691289 and 15 more]; ESR1 [PMID 7838153, 9337862, 9528769, 10949034, 11108261, 11139588 and 52 more]; FADD [PMID 21978935]; FAF1 [PMID 12832043, 18790738, 27251275, 27662363]; FANCA [PMID 27398318]; GMNN [PMID 23695679]; GSK3B [PMID 7980435, 8985174, 9722592, 10716737, 11035810, 11254732 and 341 more]; H3C1 [PMID 6281254, 10856237, 10911985, 10949293, 11314006, 11784863 and 165 more]; H3C10 [PMID 6281254, 10856237, 10911985, 10949293, 11314006, 11784863 and 165 more]; H3C11 [PMID 6281254, 10856237, 10911985, 10949293, 11314006, 11784863 and 165 more]; H3C12 [PMID 6281254, 10856237, 10911985, 10949293, 11314006, 11784863 and 165 more]; H3C2 [PMID 6281254, 10856237, 10911985, 10949293, 11314006, 11784863 and 165 more].
AURKA controls phosphorylation of H3C3 [PMID 6281254, 10856237, 10911985, 10949293, 11314006, 11784863 and 165 more]; H3C4 [PMID 6281254, 10856237, 10911985, 10949293, 11314006, 11784863 and 165 more]; H3C6 [PMID 6281254, 10856237, 10911985, 10949293, 11314006, 11784863 and 165 more]; H3C7 [PMID 6281254, 10856237, 10911985, 10949293, 11314006, 11784863 and 165 more]; H3C8 [PMID 6281254, 10856237, 10911985, 10949293, 11314006, 11784863 and 165 more]; HAUS8 [PMID 21690413, 21705324]; HNRNPK [PMID 16964243, 17446864, 17924679, 18452278, 19276368, 19351860 and 29 more]; KCTD12 [PMID 17287340, 19413330, 20068231, 20166139, 20686112, 21659604 and 8 more]; KIF4A [PMID 18669648, 19691289, 20068231, 20363803, 20736484, 20860994 and 19 more]; LATS2 [PMID 15147269, 18669648, 21118956, 21712546, 21788394, 21822051 and 12 more]; LDHB [PMID 21712546, 27281782, 31804482]; LIMK1 [PMID 10559936, 10652353, 11784854, 15660133, 16219803, 16641196 and 19 more]; LIMK2 [PMID 11171090, 15923181, 16790529, 16820362, 19099536, 21423216 and 8 more]; MAP9 [PMID 17925329, 20615875, 24719451, 27251275]; MAPRE3 [PMID 19696028, 21712546, 23186163, 23712260, 24719451, 27251275 and 1 more]; MBD3 [PMID 12354758, 18212344, 18669648, 19651622, 19664995, 20068231 and 20 more]; MCM2 [PMID 18286467, 20177074]; MCRS1 [PMID 24667141, 25159151, 27192185]; MYBBP1A [PMID 18669648, 20177074, 20860994, 21712546, 21857030, 21983960 and 8 more]; NDC80 [PMID 16565220, 17129782, 19664994, 19691289, 20068231, 20860994 and 28 more]; NEDD1 [PMID 22595525, 23273898, 23749302, 27251275, 31028180]; NEDD9 [PMID 16184168, 19539609]; NFKBIA [PMID 7479976, 7739562, 7796813, 7878466, 8550590, 8649784 and 110 more]; NPM1 [PMID 15082766, 16565220, 16912078, 17287340, 17446864, 18220336 and 60 more]; NSD2 [PMID 19691289, 21712546, 23749302, 25159151, 35389552].
AURKA controls phosphorylation of NUMA1 [PMID 18212344, 18220336, 18669648, 19276368, 19691289, 20068231 and 33 more]; NUSAP1 [PMID 18212344, 18220336, 18669648, 19276368, 20068230, 20068231 and 9 more]; PARD3 [PMID 19812038, 22251793, 23186163, 23312004, 23911959, 27281782]; PAX8 [PMID 31391550]; PHB2 [PMID 28555617, 33820826]; PHLDA1 [PMID 21807936]; PIN1 [PMID 10037602, 11723108, 18062707, 21714498, 22158035, 22926167 and 4 more]; PKD2 [PMID 21983960, 23390129, 26269590, 32645325]; PKM [PMID 17287340, 21712546, 23911959, 25412762, 27281782, 36198360]; PLK1 [PMID 10980711, 11854496, 12207013, 15611664, 15713655, 18477460 and 73 more]; POU6F1 [PMID 31665313]; PRMT5 [PMID 37370099]; PSEN2 [PMID 8972483, 27293189]; RALA [PMID 17540176, 19901077, 21822277, 30995277, 34480001]; RASSF1 [PMID 17563743, 18071316, 18514071, 19276349, 20655196, 21468893 and 1 more]; RBBP8 [PMID 15302935, 15485915, 16101277, 16964243, 19413330, 19664995 and 14 more]; RUNX3 [PMID 21712546, 22115753, 23312004, 23749302, 24670416, 24719451 and 2 more]; SDCBP [PMID 27251275, 32572158]; SECISBP2L [PMID 31314582]; SIRT1 [PMID 22728651, 24959379, 30517871]; SKI [PMID 21552520, 22617229, 23186163, 23749302, 24048523, 25159151 and 3 more]; SOX8 [PMID 32550913]; SPAG5 [PMID 25009111]; SPIN1 [PMID 18452278, 18669648, 19276368, 19651622, 20068231, 21712546 and 14 more]; TACC3 [PMID 15687499, 17060449, 17545617, 18032922, 18212344, 18669648 and 18 more].
AURKA controls phosphorylation of TIFA [PMID 26389808, 27965388, 28069801, 28514661, 28877472, 29581234 and 3 more]; TP53 [PMID 1406679, 7596441, 8327466, 9254608, 10644693, 10656795 and 63 more]; TP73 [PMID 22340593]; TPX2 [PMID 16565220, 17287340, 18669648, 18691976, 19276368, 19691289 and 19 more]; VHL [PMID 16847331, 20637892, 23785518]; WDR62 [PMID 15302935, 18669648, 19413330, 19651622, 19664994, 19664995 and 27 more]; WWC1 [PMID 21878642, 22784093, 22904328]; YAP1 [PMID 22251793, 22424773, 23186163, 24658687, 24719451, 25601544 and 16 more]; YY1 [PMID 20068231, 21712546, 22617229, 24719451, 27251275, 28855673].
AURKA has its phosphorylation controlled by PAK1 [PMID 11039908, 15173575, 16082213, 16083426, 16222244, 16246726 and 53 more]; PRKACA [PMID 11039908, 15173575, 16082213, 16083426, 16222244, 16246726 and 52 more]; SRC [PMID 16083426, 18691976, 25159151, 27242098].
AURKA has its state changed by PRKACA [PMID 11039908, 13678582, 14580337, 15173575, 16082213, 16083426 and 55 more].